Relations of Homo sapiens tetracosatetraenoic acid n-6 in Recon X, through Pathway Commons
The pairs below are inferred automatically from reactions and complexes. Any citations are for those, not for the pair itself.

tetracosatetraenoic acid n-6 is produced from (9Z,12Z,15Z,18Z)-tetracosatetraenoyl-CoA [PMID 15292367]; adenosine 5'-monophosphate [PMID 15292367].
tetracosatetraenoic acid n-6 is used to produce (9Z,12Z,15Z,18Z)-tetracosatetraenoyl-CoA [PMID 15292367]; adenosine 5'-monophosphate [PMID 15292367].
tetracosatetraenoic acid n-6 reacts with coenzyme A(4-) [PMID 15292367].